Kinetic measurements of one enzymatic reaction
Aspergillus awamori: xylan 1,4-beta-xylosidase (EC 3.2.1.37).
  - forward direction; rate law Michaelis-Menten; pH 4.5, 37 °C; Km(3,4-Dimethylphenyl-beta-D-xylopyranoside) 0.00015 ± 2e-05 M, kcat 13.5 ± 1.5 s^-1, kcat/Km(3,4-Dimethylphenyl-beta-D-xylopyranoside) 8.98e+04 ± 1e+04 M^-1 s^-1, pKa 10.32
Geobacillus stearothermophilus: xylan 1,4-beta-xylosidase (EC 3.2.1.37), xynB (Q9ZFM2). Source: Biochemical characterization and identification of the catalytic residues of a family 43 beta-D-xylosidase from Geobacillus stearothermophilus T-6 (PMID 15628881).
  - forward direction
  values for wildtype, pH 7.0, 40.0 °C: kcat/Km(3,4-Dimethylphenyl-beta-D-xylopyranoside) 20 M^-1 s^-1

Reaction: H2O + 3,4-Dimethylphenyl-beta-D-xylopyranoside <-> beta-D-Xylose + 3,4-Dimethylphenol (SABIO-RK)